A KEGG ortholog group

## Reactions catalysed
- Pyruvate + Orthophosphate + Oxygen <=> Acetyl phosphate + Hydrogen peroxide + CO2 (R00207)

## Pathways
- Pyruvate metabolism (map00620)
- Metabolic pathways (map01100)

## Functional classification
- Enzymes > 1. Oxidoreductases > 1.2  Acting on the aldehyde or oxo group of donors > 1.2.3  With oxygen as acceptor > 1.2.3.3  this ortholog

The ortholog described above: pyruvate oxidase
KEGG ortholog K00158
Symbol: spxB, poxL
EC: 1.2.3.3

## Genes in model organisms
- Bacillus subtilis subsp. subtilis 168: ydaP

## Cross-references
- COG: COG0028
- GO: 0047112

## References
- Spellerberg B et al. Pyruvate oxidase, as a determinant of virulence in Streptococcus pneumoniae. Mol Microbiol 19:803-13 (1996) PMID:8820650
